Organism: Homo sapiens
Category: Metabolite Pathway / Metabolic

Compounds and other labels in the diagram:
Amino acids; Protein

Pathway: Mirvetuximab Soravtansine Drug Metabolism (SMP0129055)